Curated chemical-gene interactions, Comparative Toxicogenomics Database (part 2 of 4)
Organism: Mus musculus

- Glucaric Acid inhibits the reaction [the compound results in decreased expression of CDKN1A protein] (PMID 25478867)
- Niacinamide inhibits the reaction [the compound results in decreased expression of CDKN1A mRNA] (PMID 25478867)
- Niacinamide inhibits the reaction [the compound results in decreased expression of CDKN1A protein] (PMID 25478867)
- [Plant Extracts co-treated with Glucaric Acid] inhibits the reaction [the compound results in increased expression of CDKN1A mRNA] (PMID 20103723)
- [Resveratrol co-treated with Ellagic Acid] inhibits the reaction [the compound results in increased expression of CDKN1A mRNA] (PMID 20103723)
- [theaflavin co-treated with Polylactic Acid-Polyglycolic Acid Copolymer analog] inhibits the reaction [the compound results in increased expression of CDKN1A mRNA] (PMID 23717041)
- theaflavin inhibits the reaction [the compound results in increased expression of CDKN1A mRNA] (PMID 23717041)
- Butyric Acid inhibits the reaction [the compound results in decreased expression of CDKN2A mRNA] (PMID 24792773)
- Butyric Acid inhibits the reaction [the compound results in decreased expression of CDKN2A protein] (PMID 24792773)
- Butyric Acid inhibits the reaction [the compound results in increased methylation of CDKN2A promoter] (PMID 24792773)
- CDKN2A gene polymorphism results in increased susceptibility to the compound (PMID 11544531)
- Glucaric Acid inhibits the reaction [the compound results in decreased expression of CDKN2A mRNA] (PMID 24792773)
- Glucaric Acid inhibits the reaction [the compound results in decreased expression of CDKN2A protein] (PMID 24792773)
- Glucaric Acid inhibits the reaction [the compound results in increased methylation of CDKN2A promoter] (PMID 24792773)
- Niacinamide inhibits the reaction [the compound results in decreased expression of CDKN2A mRNA] (PMID 24792773)
- Niacinamide inhibits the reaction [the compound results in decreased expression of CDKN2A protein] (PMID 24792773)
- Niacinamide inhibits the reaction [the compound results in increased methylation of CDKN2A promoter] (PMID 24792773)
- [Dietary Fats co-treated with Dietary Sucrose co-treated with the compound] results in decreased expression of CNDP2 protein (PMID 39910959)
- [Dietary Fats co-treated with Dietary Sucrose co-treated with the compound] results in decreased expression of CNN1 protein (PMID 39910959)
- [CYP1B1 protein affects the susceptibility to the compound] which affects the expression of CREB3L3 mRNA (PMID 27891153)
- [the compound co-treated with Croton Oil] results in increased expression of CRP protein (PMID 37352108)
- Cisplatin inhibits the reaction [[the compound co-treated with Croton Oil] results in increased expression of CRP protein] (PMID 37352108)
- Cisplatin promotes the reaction [NPPC protein inhibits the reaction [[the compound co-treated with Croton Oil] results in increased expression of CRP protein]] (PMID 37352108)
- NPPC protein inhibits the reaction [[the compound co-treated with Croton Oil] results in increased expression of CRP protein] (PMID 37352108)
- NPPC protein promotes the reaction [Cisplatin inhibits the reaction [[the compound co-treated with Croton Oil] results in increased expression of CRP protein]] (PMID 37352108)
- [Dietary Fats co-treated with Dietary Sucrose co-treated with the compound] results in increased expression of CS protein (PMID 39910959)
- [Dietary Fats co-treated with Dietary Sucrose co-treated with the compound] results in increased expression of CTSZ protein (PMID 39910959)
- [CYP1B1 protein affects the susceptibility to the compound] which affects the expression of CXCL10 mRNA (PMID 27891153)
- 1-(1-propynyl)pyrene inhibits the reaction [CYP1A1 protein results in increased metabolism of the compound] (PMID 10581206)
- the compound results in increased expression of and results in increased activity of CYP1A1 protein (PMID 15667830)
- [benzo(c)phenanthrene promotes the reaction [CYP1A1 protein results in increased metabolism of the compound]] which results in increased chemical synthesis of the compound analog (PMID 9168260)
- [[benzo(c)phenanthrene results in increased expression of CYP1A1 protein] promotes the reaction [CYP1A1 protein results in increased metabolism of the compound]] which results in increased chemical synthesis of the compound analog (PMID 9168260)
- CYP1A1 protein affects the susceptibility to the compound (PMID 10051580)
- [CYP1A1 protein co-treated with Trichloroepoxypropane] results in increased metabolism of the compound (PMID 8961944)
- CYP1A1 protein results in increased metabolism of the compound (PMID 10581206)
- [CYP1B1 protein affects the susceptibility to the compound] which affects the expression of CYP1A1 mRNA (PMID 27891153)
- EPHX1 protein promotes the reaction [CYP1A1 protein results in increased metabolism of the compound] (PMID 8961944)
- [Tetrachlorodibenzodioxin promotes the reaction [CYP1A1 protein results in increased metabolism of the compound]] which results in increased chemical synthesis of the compound analog (PMID 9168260)
- [CYP1A2 protein co-treated with Trichloroepoxypropane] results in increased metabolism of the compound (PMID 8961944)
- CYP1A2 protein results in increased activity of the compound (PMID 15606143)
- EPHX1 protein promotes the reaction [CYP1A2 protein results in increased metabolism of the compound] (PMID 8961944)
- 1-ethynylpyrene inhibits the reaction [CYP1B1 protein results in increased metabolism of the compound] (PMID 10581206)
- [the compound co-treated with Dietary Fats] results in decreased expression of CYP1B1 mRNA (PMID 19750107)
- the compound results in increased expression of and results in increased activity of CYP1B1 protein (PMID 15667830, 35908932)
- alpha-naphthoflavone inhibits the reaction [the compound results in increased activity of CYP1B1 protein] (PMID 35908932)
- benz(a)anthracene promotes the reaction [CYP1B1 protein results in increased metabolism of the compound] (PMID 10037446, 10497882)
- chelerythrine inhibits the reaction [CYP1B1 protein results in increased metabolism of the compound] (PMID 10037446)
- CYP1B1 protein affects the reaction [the compound results in increased phosphorylation of TRP53 protein] (PMID 35908932)
- CYP1B1 protein affects the susceptibility to the compound (PMID 15331171, 17442664, 27891153)
- [CYP1B1 protein affects the susceptibility to the compound] which affects the expression of EGR2 mRNA (PMID 27891153)
- [CYP1B1 protein affects the susceptibility to the compound] which affects the expression of ERDR1X mRNA (PMID 27891153)
- [CYP1B1 protein affects the susceptibility to the compound] which affects the expression of HBB-B1 mRNA (PMID 27891153)
- [CYP1B1 protein affects the susceptibility to the compound] which affects the expression of HOXB6 mRNA (PMID 27891153)
- [CYP1B1 protein affects the susceptibility to the compound] which affects the expression of HSPA1A mRNA (PMID 27891153)
- [CYP1B1 protein affects the susceptibility to the compound] which affects the expression of IL6 mRNA (PMID 27891153)
- [CYP1B1 protein affects the susceptibility to the compound] which affects the expression of NR4A1 mRNA (PMID 27891153)
- [CYP1B1 protein affects the susceptibility to the compound] which affects the expression of POLR2A mRNA (PMID 27891153)
- [CYP1B1 protein affects the susceptibility to the compound] which affects the expression of RAG1 mRNA (PMID 27891153)
- [CYP1B1 protein affects the susceptibility to the compound] which affects the expression of SOX19 mRNA (PMID 27891153)
- [CYP1B1 protein affects the susceptibility to the compound] which affects the expression of SPP1 mRNA (PMID 27891153)
- [CYP1B1 protein affects the susceptibility to the compound] which affects the expression of TNF mRNA (PMID 27891153)
- CYP1B1 protein results in increased activity of the compound (PMID 15606143)
- CYP1B1 protein results in increased metabolism of the compound (PMID 10037446, 10497882, 10581206)
- CYP1B1 protein results in increased susceptibility to the compound (PMID 11323178, 15580705, 15843505)
- CYP1B1 results in increased susceptibility to the compound (PMID 20171256)
- Dehydroepiandrosterone inhibits the reaction [benz(a)anthracene promotes the reaction [CYP1B1 protein results in increased metabolism of the compound]] (PMID 10497882)
- Dehydroepiandrosterone inhibits the reaction [CYP1B1 protein results in increased metabolism of the compound] (PMID 10497882)
- Dehydroepiandrosterone inhibits the reaction [Tetrachlorodibenzodioxin promotes the reaction [CYP1B1 protein results in increased metabolism of the compound]] (PMID 10497882)
- [Ellagic Acid co-treated with Plant Extracts] inhibits the reaction [the compound results in increased expression of CYP1B1 mRNA] (PMID 20103723)
- [Ellagic Acid co-treated with Resveratrol] inhibits the reaction [the compound results in increased expression of CYP1B1 mRNA] (PMID 20103723)
- [Glucaric Acid co-treated with Plant Extracts] inhibits the reaction [the compound results in increased expression of CYP1B1 mRNA] (PMID 20103723)
- [Glucaric Acid co-treated with Resveratrol] inhibits the reaction [the compound results in increased expression of CYP1B1 mRNA] (PMID 20103723)
- pifithrin inhibits the reaction [the compound results in increased activity of CYP1B1 protein] (PMID 35908932)
- POR protein affects the reaction [the compound results in increased expression of CYP1B1 protein] (PMID 22595614)
- PRKCB protein inhibits the reaction [CYP1B1 protein results in increased metabolism of the compound] (PMID 10037446)
- PRKCB protein inhibits the reaction [Tetrachlorodibenzodioxin promotes the reaction [CYP1B1 protein results in increased metabolism of the compound]] (PMID 10037446)
- pyrene inhibits the reaction [the compound results in increased activity of CYP1B1 protein] (PMID 35908932)
- [Resveratrol co-treated with Plant Extracts] inhibits the reaction [the compound results in increased expression of CYP1B1 mRNA] (PMID 20103723)
- Tetrachlorodibenzodioxin promotes the reaction [CYP1B1 protein results in increased metabolism of the compound] (PMID 10037446, 10497882)
- Tetradecanoylphorbol Acetate inhibits the reaction [CYP1B1 protein results in increased metabolism of the compound] (PMID 10037446)
- Tetradecanoylphorbol Acetate inhibits the reaction [Tetrachlorodibenzodioxin promotes the reaction [CYP1B1 protein results in increased metabolism of the compound]] (PMID 10037446)
- CYP2E1 protein affects the susceptibility to the compound (PMID 18622027)
- Butyric Acid affects the reaction [the compound results in increased expression of DICER1 mRNA] (PMID 24792773)
- Butyric Acid affects the reaction [the compound results in increased expression of DICER1 protein] (PMID 24792773)
- Glucaric Acid affects the reaction [the compound results in increased expression of DICER1 mRNA] (PMID 24792773)
- Glucaric Acid affects the reaction [the compound results in increased expression of DICER1 protein] (PMID 24792773)
- Niacinamide affects the reaction [the compound results in increased expression of DICER1 mRNA] (PMID 24792773)
- Niacinamide affects the reaction [the compound results in increased expression of DICER1 protein] (PMID 24792773)
- Butyric Acid affects the reaction [the compound results in increased expression of DNMT1 mRNA] (PMID 24792773)
- Butyric Acid affects the reaction [the compound results in increased expression of DNMT1 protein] (PMID 24792773)
- Glucaric Acid affects the reaction [the compound results in increased expression of DNMT1 mRNA] (PMID 24792773)
- Glucaric Acid affects the reaction [the compound results in increased expression of DNMT1 protein] (PMID 24792773)
- Niacinamide affects the reaction [the compound results in increased expression of DNMT1 mRNA] (PMID 24792773)
- Niacinamide affects the reaction [the compound results in increased expression of DNMT1 protein] (PMID 24792773)
- [Dietary Fats co-treated with Dietary Sucrose co-treated with the compound] results in increased expression of ECHS1 protein (PMID 39910959)
- [cyclohexene oxide results in decreased activity of EPHX1 protein] which results in decreased susceptibility to the compound (PMID 17204581)
- EPHX1 protein affects the susceptibility to the compound (PMID 15331171, 17442664)
- EPHX1 protein results in increased metabolism of and results in increased activity of the compound (PMID 17442664)
- EPHX1 protein results in increased susceptibility to the compound (PMID 11323178)
- EPHX1 results in increased susceptibility to the compound (PMID 19027032)
- [epigallocatechin gallate co-treated with Polylactic Acid-Polyglycolic Acid Copolymer analog] inhibits the reaction [the compound results in decreased expression of ERCC1 mRNA] (PMID 23717041)
- epigallocatechin gallate inhibits the reaction [the compound results in decreased expression of ERCC1 mRNA] (PMID 23717041)
- [theaflavin co-treated with Polylactic Acid-Polyglycolic Acid Copolymer analog] inhibits the reaction [the compound results in decreased expression of ERCC1 mRNA] (PMID 23717041)
- [sodium arsenite results in increased susceptibility to [the compound co-treated with Tetradecanoylphorbol Acetate]] which results in increased expression of EZH2 protein (PMID 35364107)
- [Dietary Fats co-treated with Dietary Sucrose co-treated with the compound] results in decreased expression of FETUB protein (PMID 39910959)
- [the compound co-treated with Croton Oil] results in increased expression of FOS mRNA (PMID 37352108)
- Cisplatin inhibits the reaction [[the compound co-treated with Croton Oil] results in increased expression of FOS mRNA] (PMID 37352108)
- Cisplatin promotes the reaction [NPPC protein inhibits the reaction [[the compound co-treated with Croton Oil] results in increased expression of FOS mRNA]] (PMID 37352108)
- [Ellagic Acid co-treated with Plant Extracts] inhibits the reaction [the compound results in increased expression of FOS mRNA] (PMID 20103723)
- [Ellagic Acid co-treated with Resveratrol] inhibits the reaction [the compound results in increased expression of FOS mRNA] (PMID 20103723)
- [Glucaric Acid co-treated with Plant Extracts] inhibits the reaction [the compound results in increased expression of FOS mRNA] (PMID 20103723)
- [Glucaric Acid co-treated with Resveratrol] inhibits the reaction [the compound results in increased expression of FOS mRNA] (PMID 20103723)
- NPPC protein inhibits the reaction [[the compound co-treated with Croton Oil] results in increased expression of FOS mRNA] (PMID 37352108)
- NPPC protein promotes the reaction [Cisplatin inhibits the reaction [[the compound co-treated with Croton Oil] results in increased expression of FOS mRNA]] (PMID 37352108)
- [Resveratrol co-treated with Plant Extracts] inhibits the reaction [the compound results in increased expression of FOS mRNA] (PMID 20103723)
- [epigallocatechin gallate co-treated with Polylactic Acid-Polyglycolic Acid Copolymer analog] inhibits the reaction [the compound results in increased expression of GADD45A mRNA] (PMID 23717041)
- epigallocatechin gallate inhibits the reaction [the compound results in increased expression of GADD45A mRNA] (PMID 23717041)
- [theaflavin co-treated with Polylactic Acid-Polyglycolic Acid Copolymer analog] inhibits the reaction [the compound results in increased expression of GADD45A mRNA] (PMID 23717041)
- [the compound co-treated with Benzoyl Peroxide] affects the expression of GJA1 protein (PMID 7586191)
- [the compound co-treated with Benzoyl Peroxide] results in increased expression of GJA1 mRNA (PMID 7586191)
- [the compound co-treated with Tetradecanoylphorbol Acetate] affects the expression of GJA1 protein (PMID 7586191)
- [the compound co-treated with Tetradecanoylphorbol Acetate] results in increased expression of GJA1 mRNA (PMID 7586191)
- [the compound co-treated with Benzoyl Peroxide] affects the expression of GJB2 protein (PMID 7586191)
- [the compound co-treated with Tetradecanoylphorbol Acetate] affects the expression of GJB2 protein (PMID 7586191)
- [the compound co-treated with Tetradecanoylphorbol Acetate] results in increased expression of GJB2 mRNA (PMID 7586191)
- [the compound co-treated with Tetradecanoylphorbol Acetate] results in decreased expression of GJB5 mRNA (PMID 7586191)
- [[the compound co-treated with Tetradecanoylphorbol Acetate] co-treated with argemone oil] results in decreased activity of GSR protein (PMID 20691676)
- [the compound co-treated with [Tetradecanoylphorbol Acetate co-treated with argemone oil]] results in decreased activity of GSR protein (PMID 20691676)
- [[the compound co-treated with Tetradecanoylphorbol Acetate] co-treated with sanguinarine] results in decreased activity of GSR protein (PMID 20691676)
- [the compound co-treated with [Tetradecanoylphorbol Acetate co-treated with sanguinarine]] results in decreased activity of GSR protein (PMID 20691676)
- [the compound co-treated with Tetradecanoylphorbol Acetate] results in decreased activity of GSR protein (PMID 20691676)
- dieckol inhibits the reaction [the compound results in decreased expression of GSR protein] (PMID 33347706)
- geraniol inhibits the reaction [the compound results in decreased expression of GSR protein] (PMID 23033690)
- [Dietary Fats co-treated with Dietary Sucrose co-treated with the compound] results in increased expression of GSTP1 protein (PMID 39910959)
- [[the compound co-treated with Tetradecanoylphorbol Acetate] co-treated with argemone oil] results in decreased activity of HAL protein (PMID 20691676)
- [the compound co-treated with [Tetradecanoylphorbol Acetate co-treated with argemone oil]] results in decreased activity of HAL protein (PMID 20691676)
- [[the compound co-treated with Tetradecanoylphorbol Acetate] co-treated with sanguinarine] results in decreased activity of HAL protein (PMID 20691676)
- [the compound co-treated with [Tetradecanoylphorbol Acetate co-treated with sanguinarine]] results in decreased activity of HAL protein (PMID 20691676)
- [the compound co-treated with Tetradecanoylphorbol Acetate] results in decreased activity of HAL protein (PMID 20691676)
- Butyric Acid affects the reaction [the compound results in increased expression of HDAC1 mRNA] (PMID 24792773)
- Butyric Acid affects the reaction [the compound results in increased expression of HDAC1 protein] (PMID 24792773)
- Glucaric Acid affects the reaction [the compound results in increased expression of HDAC1 mRNA] (PMID 24792773)
- Glucaric Acid affects the reaction [the compound results in increased expression of HDAC1 protein] (PMID 24792773)
- Niacinamide affects the reaction [the compound results in increased expression of HDAC1 mRNA] (PMID 24792773)
- Niacinamide affects the reaction [the compound results in increased expression of HDAC1 protein] (PMID 24792773)
- [Dietary Fats co-treated with Dietary Sucrose co-treated with the compound] results in increased expression of HNRNPC protein (PMID 39910959)
- [Dietary Fats co-treated with Dietary Sucrose co-treated with the compound] results in increased expression of HNRNPD protein (PMID 39910959)
- [Dietary Fats co-treated with Dietary Sucrose co-treated with the compound] results in increased expression of HNRNPF protein (PMID 39910959)
- [the compound co-treated with Benzoyl Peroxide] results in increased expression of HRAS mRNA (PMID 3115617)
- [the compound co-treated with Benzoyl Peroxide] results in increased mutagenesis of HRAS gene (PMID 11241758, 3115617)
- [the compound co-treated with Tetradecanoylphorbol Acetate co-treated with mezerein] results in increased expression of HRAS mRNA (PMID 3115617)
- [the compound co-treated with Tetradecanoylphorbol Acetate] results in increased expression of HRAS mRNA (PMID 3115617)
- [the compound co-treated with Tetradecanoylphorbol Acetate] results in increased mutagenesis of HRAS gene (PMID 11241758, 3115617)
- [Ellagic Acid co-treated with Plant Extracts] inhibits the reaction [the compound results in increased mutagenesis of HRAS gene] (PMID 20103723)
- [Ellagic Acid co-treated with Resveratrol] inhibits the reaction [the compound results in increased mutagenesis of HRAS gene] (PMID 20103723)
- [Glucaric Acid co-treated with Plant Extracts] inhibits the reaction [the compound results in increased mutagenesis of HRAS gene] (PMID 20103723)
- [Glucaric Acid co-treated with Resveratrol] inhibits the reaction [the compound results in increased mutagenesis of HRAS gene] (PMID 20103723)
- [Resveratrol co-treated with Plant Extracts] inhibits the reaction [the compound results in increased mutagenesis of HRAS gene] (PMID 20103723)
- [Tetradecanoylphorbol Acetate co-treated with the compound co-treated with geraniol] affects the localization of HRAS protein (PMID 22760862)
- [Tetradecanoylphorbol Acetate co-treated with the compound] results in increased expression of HRAS protein (PMID 22760862)
- [Dietary Fats co-treated with Dietary Sucrose co-treated with the compound] results in decreased expression of HSP90AA1 protein (PMID 39910959)
- [Dietary Fats co-treated with Dietary Sucrose co-treated with the compound] results in increased expression of HSPA9 protein (PMID 39910959)
- [Dietary Fats co-treated with Dietary Sucrose co-treated with the compound] results in increased expression of IDH1 protein (PMID 39910959)
- IGF1 protein results in increased susceptibility to [the compound co-treated with Benzoyl Peroxide] (PMID 10365914)
- IGF1 protein results in increased susceptibility to [the compound co-treated with chrysarobin] (PMID 10365914)
- IGF1 protein results in increased susceptibility to [the compound co-treated with Okadaic Acid] (PMID 10365914)
- IGF1 protein results in increased susceptibility to [the compound co-treated with Tetradecanoylphorbol Acetate] (PMID 10365914)
- [Tetradecanoylphorbol Acetate co-treated with the compound] promotes the reaction [Arsenic results in increased expression of IGF2R mRNA] (PMID 38299738)
- [Tetradecanoylphorbol Acetate co-treated with the compound] results in increased expression of IGF2R mRNA (PMID 38299738)
- [Dietary Fats co-treated with Dietary Sucrose co-treated with the compound] results in decreased expression of IGK protein (PMID 39910959)
- [Dietary Fats co-treated with Dietary Sucrose co-treated with the compound] results in increased expression of IGK protein (PMID 39910959)
- IL12A results in decreased susceptibility to [the compound co-treated with Tetradecanoylphorbol Acetate] (PMID 22359662)
- IL17RA results in increased susceptibility to [the compound co-treated with Tetradecanoylphorbol Acetate] (PMID 22359662)
- dieckol inhibits the reaction [the compound results in increased expression of IL18 mRNA] (PMID 33347706)
- [the compound co-treated with Croton Oil] results in increased expression of IL1A mRNA (PMID 37352108)
- Cisplatin inhibits the reaction [[the compound co-treated with Croton Oil] results in increased expression of IL1A mRNA] (PMID 37352108)
- Cisplatin promotes the reaction [NPPC protein inhibits the reaction [[the compound co-treated with Croton Oil] results in increased expression of IL1A mRNA]] (PMID 37352108)
- diacerein inhibits the reaction [[sodium arsenite co-treated with the compound co-treated with Tetradecanoylphorbol Acetate] results in increased expression of IL1A protein] (PMID 35364107)
- NPPC protein inhibits the reaction [[the compound co-treated with Croton Oil] results in increased expression of IL1A mRNA] (PMID 37352108)
- NPPC protein promotes the reaction [Cisplatin inhibits the reaction [[the compound co-treated with Croton Oil] results in increased expression of IL1A mRNA]] (PMID 37352108)
- [sodium arsenite co-treated with the compound co-treated with Tetradecanoylphorbol Acetate] results in increased expression of IL1A protein (PMID 35364107)
- [the compound co-treated with Croton Oil] results in increased expression of IL1B mRNA (PMID 37352108)
- Cisplatin inhibits the reaction [[the compound co-treated with Croton Oil] results in increased expression of IL1B mRNA] (PMID 37352108)
- Cisplatin promotes the reaction [NPPC protein inhibits the reaction [[the compound co-treated with Croton Oil] results in increased expression of IL1B mRNA]] (PMID 37352108)
- dieckol inhibits the reaction [the compound results in increased expression of IL1B mRNA] (PMID 33347706)
- dieckol inhibits the reaction [the compound results in increased expression of IL1B protein] (PMID 33347706)
- NPPC protein inhibits the reaction [[the compound co-treated with Croton Oil] results in increased expression of IL1B mRNA] (PMID 37352108)
- NPPC protein promotes the reaction [Cisplatin inhibits the reaction [[the compound co-treated with Croton Oil] results in increased expression of IL1B mRNA]] (PMID 37352108)
- [the compound co-treated with Croton Oil] results in increased expression of IL2 mRNA (PMID 37352108)
- [the compound co-treated with Tetradecanoylphorbol Acetate] affects the expression of IL2 protein (PMID 25770929)
- Cisplatin inhibits the reaction [[the compound co-treated with Croton Oil] results in increased expression of IL2 mRNA] (PMID 37352108)
- Cisplatin promotes the reaction [NPPC protein inhibits the reaction [[the compound co-treated with Croton Oil] results in increased expression of IL2 mRNA]] (PMID 37352108)
- NPPC protein inhibits the reaction [[the compound co-treated with Croton Oil] results in increased expression of IL2 mRNA] (PMID 37352108)
- NPPC protein promotes the reaction [Cisplatin inhibits the reaction [[the compound co-treated with Croton Oil] results in increased expression of IL2 mRNA]] (PMID 37352108)
- Tacrolimus affects the reaction [[the compound co-treated with Tetradecanoylphorbol Acetate] affects the expression of IL2 protein] (PMID 25770929)
- [the compound co-treated with Croton Oil] results in increased expression of IL6 mRNA (PMID 37352108)
- [the compound co-treated with Tetradecanoylphorbol Acetate] results in increased expression of IL6 protein (PMID 32662567)
- the compound inhibits the reaction [Lipopolysaccharides promotes the reaction [[RELA protein binds to NFKB1 protein] which binds to IL6 promoter]] (PMID 14678569)
- the compound inhibits the reaction [Lipopolysaccharides promotes the reaction [[REL protein binds to NFKB1 protein] which binds to IL6 promoter]] (PMID 14678569)
- the compound inhibits the reaction [Lipopolysaccharides results in increased expression of IL6 mRNA] (PMID 14678569)
- the compound inhibits the reaction [Lipopolysaccharides results in increased expression of IL6 protein] (PMID 14678569)
- beta-elemene inhibits the reaction [[the compound co-treated with Tetradecanoylphorbol Acetate] results in increased expression of IL6 protein] (PMID 32662567)
- Cisplatin inhibits the reaction [[the compound co-treated with Croton Oil] results in increased expression of IL6 mRNA] (PMID 37352108)
- Cisplatin promotes the reaction [NPPC protein inhibits the reaction [[the compound co-treated with Croton Oil] results in increased expression of IL6 mRNA]] (PMID 37352108)

Compound: 9,10-Dimethyl-1,2-benzanthracene (MeSH D015127)
